MNXR95876: Acylphosphatase (C12:0)

Reaction: Dodecanoly-phosphate (n-C12:0) + H2O = dodecanoate + phosphate
Not balanced or not checked.

The same reaction in each source database:
- BiGG APH120 (Acylphosphatase (C12:0)): Dodecanoate (n-C12:0) + 2 H+ + Phosphate = Dodecanoly-phosphate (n-C12:0) + H2O H2O
